Organism: Bacillus cereus (strain ZK / E33L)

Sub-pathway: AMP from IMP
Step 1 of 2: Adenylosuccinate synthetase, gene purA (BCE33L5164), UniProt Q630D5, EC 6.3.4.4
  IMP + L-aspartate + GTP = N(6)-(1,2-dicarboxyethyl)-AMP + GDP + phosphate + 2 H(+) [RHEA:15753]
  Cofactors: Mg(2+)
  Location: Cytoplasm
  Evidence for the pathway: by sequence model

Pathway: AMP biosynthesis via de novo pathway (purine metabolism) in Bacillus cereus (strain ZK / E33L).
